Equation: 2-dehydro-D-erythronate = 3-dehydro-D-erythronate
Participants:
- 2-dehydro-D-erythronate [(R)-3,4-dihydroxy-2-oxobutanoate]: CHEBI:136668; formula C4H5O5, charge -1; SMILES O=C([O-])C(=O)[C@H](O)CO
- 3-dehydro-D-erythronate [(R)-2,4-dihydroxy-3-oxobutanoate]: CHEBI:57958; formula C4H5O5, charge -1; SMILES O=C([O-])[C@H](O)C(=O)CO
Reaction SMILES (left to right): O=C([O-])C(=O)[C@H](O)CO>>O=C([O-])[C@H](O)C(=O)CO
Status: approved, chemically balanced.

Enzymes curated in Swiss-Prot (4 proteins, 4 organisms):
- Cupriavidus necator (strain ATCC 17699 / DSM 428 / KCTC 22496 / NCIMB 10442 / H16 / Stanier 337) (Ralstonia eutropha): otnI (Q0KBD1; experimental; PMID:27402745)
- Haemophilus influenzae (strain ATCC 51907 / DSM 11121 / KW20 / Rd): otnI (Q57151; experimental; PMID:27402745)
- Pectobacterium atrosepticum (strain SCRI 1043 / ATCC BAA-672) (Erwinia carotovora subsp. atroseptica): otnI (Q6CZ23; experimental; PMID:27402745)
- Escherichia coli (strain K12): otnI (Q46891; by similarity)

Literature: PMID:27402745

Enzyme classification: EC 5.3.1.35, 2-dehydrotetronate isomerase
Cross-references: MetaCyc RXN-18593
Rhea entry RHEA:52560.
